Regulog: EutR - Rhodobacterales
Species: Rhodobacterales
Database: RegPrecise 3
Biological process: Ectoine utilization
Regulator family: GntR/MocR
Regulator type: Transcription factor
Genomes: Silicibacter TM1040 (1 genes); Sulfitobacter sp. EE-36 (2 genes); Roseovarius nubinhibens ISM (2 genes); Silicibacter pomeroyi DSS-3 (14 genes); Oceanicola batsensis HTCC2597 (4 genes); Rhodobacter sphaeroides 2.4.1 (2 genes); Loktanella vestfoldensis SKA53 (2 genes); Roseobacter sp. MED193 (1 genes); Paracoccus denitrificans PD1222 (11 genes)
Most common sites: ATTGTAAT-(1)-GGTACAAT, ATTGTACC-(1)-ATTACAAT, ATTGTGTC-(0)-AATACAAT, ATTGTATT-(0)-GACACAAT, ATTGTATC-(1)-GATACAAT, TTTGTATT-(0)-GATGCAAT

Regulated gene orthologs, most conserved first:
- eutR (Ectoine utilization regulator, GntR/MocR family): 7 of 9 genomes (TM1040_1386, EE36_14882, ISM_16300, SPO1690, RSP_0018, SKA53_04438, MED193_04751)
- yjjS (Uncharacterized conserved small protein): 5 of 9 genomes (EE36_14877, ISM_16305, SPO1689, RSP_0019, SKA53_04433)
- teaA (TRAP-type C4-dicarboxylate transport system, periplasmic component): 2 of 9 genomes (SPO1147, OB2597_13918)
- teaB (TRAP-type C4-dicarboxylate transport system, small permease component): 2 of 9 genomes (SPO1146, OB2597_13913)
- teaC (TRAP-type C4-dicarboxylate transport system, large permease component): 2 of 9 genomes (SPO1145, OB2597_13908)
- eutA (ectoine utilization protein, pyridoxal-5'-phosphate-dependent decarboxylase/isomerase): 2 of 9 genomes (SPO1143, Pden_0284)
- eutB (ectoine utilization protein, threonine dehydratase (EC 4.3.1.19)): 2 of 9 genomes (SPO1142, Pden_0285)
- eutC (ectoine utilization protein EutC): 2 of 9 genomes (SPO1141, Pden_0286)
- eutD (ectoine utilization protein EutD, dipeptidase): 2 of 9 genomes (SPO1140, Pden_0287)
- eutE (ectoine utilization protein EutE, deacylase): 2 of 9 genomes (SPO1139, Pden_0288)
- doeC (Succinate-semialdehyde dehydrogenase (EC 1.2.1.16)): 2 of 9 genomes (SPO1137, Pden_0289)
- doeD (Gamma-aminobutyrate:alpha-ketoglutarate aminotransferase (EC 2.6.1.19)): 2 of 9 genomes (SPO1136, Pden_0290)
- doeX (Transcriptional regulator, AsnC family): 1 of 9 genomes (SPO1138)
- ehuA (ectoine/hydroxyectoine ABC transporter, ATP-binding protein): 1 of 9 genomes (Pden_0280)
- ehuB (ectoine/hydroxyectoine ABC transporter solute-binding protein): 1 of 9 genomes (Pden_0281)
- ehuC (ectoine/hydroxyectoine ABC transporter, permease protein EhuC): 1 of 9 genomes (Pden_0282)
- ehuD (ectoine/hydroxyectoine ABC transporter, permease protein EhuD): 1 of 9 genomes (Pden_0283)
